Pathway: peptidoglycan biosynthesis
Organism: Neisseria gonorrhoeae

Class: Cell wall biogenesis

Member: Penicillin-binding protein 1A, gene mrcA, UniProt O05131, EC 2.4.99.28, 3.4.16.4
  [GlcNAc-(1->4)-Mur2Ac(oyl-L-Ala-gamma-D-Glu-L-Lys-D-Ala-D-Ala)](n)-di-trans,octa-cis-undecaprenyl diphosphate + beta-D-GlcNAc-(1->4)-Mur2Ac(oyl-L-Ala-gamma-D-Glu-L-Lys-D-Ala-D-Ala)-di-trans,octa-cis-undecaprenyl diphosphate = [GlcNAc-(1->4)-Mur2Ac(oyl-L-Ala-gamma-D-Glu-L-Lys-D-Ala-D-Ala)](n+1)-di-trans,octa-cis-undecaprenyl diphosphate + di-trans,octa-cis-undecaprenyl diphosphate + H(+) [RHEA:23708]
  Preferential cleavage: (Ac)2-L-Lys-D-Ala-|-D-Ala. Also transpeptidation of peptidyl-alanyl moieties that are N-acyl substituents of D-alanine.
  Location: Cell inner membrane; Single-pass type II membrane protein
  Function: Cell wall formation. Synthesis of cross-linked peptidoglycan from the lipid intermediates. The enzyme has a penicillin-insensitive transglycosylase N-terminal domain (formation of linear glycan strands) and a penicillin-sensitive transpeptidase C-terminal domain (cross-linking of the peptide subunits). Essential for cell wall synthesis.
Member: Biosynthetic peptidoglycan transglycosylase, gene mtgA, UniProt Q51005, EC 2.4.99.28
  [GlcNAc-(1->4)-Mur2Ac(oyl-L-Ala-gamma-D-Glu-L-Lys-D-Ala-D-Ala)](n)-di-trans,octa-cis-undecaprenyl diphosphate + beta-D-GlcNAc-(1->4)-Mur2Ac(oyl-L-Ala-gamma-D-Glu-L-Lys-D-Ala-D-Ala)-di-trans,octa-cis-undecaprenyl diphosphate = [GlcNAc-(1->4)-Mur2Ac(oyl-L-Ala-gamma-D-Glu-L-Lys-D-Ala-D-Ala)](n+1)-di-trans,octa-cis-undecaprenyl diphosphate + di-trans,octa-cis-undecaprenyl diphosphate + H(+) [RHEA:23708]
  Location: Cell inner membrane; Single-pass membrane protein
  Function: Peptidoglycan polymerase that catalyzes glycan chain elongation from lipid-linked precursors.
  Evidence for the pathway: by sequence model
Member: Probable peptidoglycan D,D-transpeptidase PenA, gene penA, UniProt P08149, EC 3.4.16.4
  Preferential cleavage: (Ac)2-L-Lys-D-Ala-|-D-Ala. Also transpeptidation of peptidyl-alanyl moieties that are N-acyl substituents of D-alanine.
  Location: Cell inner membrane; Single-pass membrane protein
  Function: Catalyzes cross-linking of the peptidoglycan cell wall at the division septum.
  Evidence for the pathway: by sequence model
